# S-adenosyl-L-methionine:(1H-indol-3-yl)-N-methylmethanamine N-methyltransferase
KEGG reaction R11699

## Equation
S-Adenosyl-L-methionine + (1H-Indol-3-yl)-N-methylmethanamine <=> S-Adenosyl-L-homocysteine + Gramine

## Compounds
S-Adenosyl-L-methionine (C00019, C15H22N6O5S)
S-Adenosyl-L-homocysteine (C00021, C14H20N6O5S)
Gramine (C08304, C11H14N2)
(1H-Indol-3-yl)-N-methylmethanamine (C21602, C10H12N2)

## Substrate-product pairs
Gramine / (1H-Indol-3-yl)-N-methylmethanamine (RC00181)

## Pathways
Biosynthesis of various plant secondary metabolites (map00999)
Biosynthesis of secondary metabolites (map01110)

## Enzymes
3-aminomethylindole N-methyltransferase (EC 2.1.1.340)

## Orthologs
3-aminomethylindole N-methyltransferase (NMT, K21937)

## Comment
the second step of two-step reaction (see R11697, R11698+R11699)
following after R11698

## Cross-references
RHEA: 52275
